1700123O20Rik: innate immunity interactions
Curated in InnateDB. Organism: Mus musculus.

- 1700123O20Rik interacts with Tal1 (physical association; 1700123O20Rik dna). chromatin immunoprecipitation assay, hematopoietic progenitor cell, hematopoietic cell line, PMID 19346495